probable transcriptional regulator (PA1738)

Organism: Pseudomonas aeruginosa PAO1
Location: Cytoplasmic
General function: regulation of transcription, DNA-templated
Specific function: sequence-specific DNA binding transcription factor activity

Gene Ontology
Function: sequence-specific DNA binding transcription factor activity
Process: regulation of transcription, DNA-templated